Trichothecene biosynthesis in Paramyrothecium roridum (Myrothecium leaf spot fungus) (Myrothecium roridum)

Class: Sesquiterpene biosynthesis

Member: Trichodiene synthase, gene TRI5, UniProt O13489, EC 4.2.3.6
  (2E,6E)-farnesyl diphosphate = trichodiene + diphosphate [RHEA:12052]
  Function: TS is a member of the terpene cyclase group of enzymes. It catalyzes the isomerization and cyclization of farnesyl pyro-phosphate to form trichodiene, the first cyclic intermediate in the biosynthetic pathway for trichothecenes. It serves to branch trichothecene biosynthesis from the isoprenoid pathway.
